GDP-alpha-D-mannose biosynthesis in Klebsiella pneumoniae

Class: Nucleotide-sugar biosynthesis

Sub-pathway: alpha-D-mannose 1-phosphate from D-fructose 6-phosphate
Step 2 of 2: Phosphomannomutase, gene manB, UniProt Q48463, EC 5.4.2.8
  alpha-D-mannose 1-phosphate = D-mannose 6-phosphate [RHEA:11140]
  Cofactors: Mg(2+)

Sub-pathway: GDP-alpha-D-mannose from alpha-D-mannose 1-phosphate (GTP route)
Step 1 of 1: Mannose-1-phosphate guanylyltransferase, gene manC, UniProt Q48462, EC 2.7.7.13
  alpha-D-mannose 1-phosphate + GTP + H(+) = GDP-alpha-D-mannose + diphosphate [RHEA:15229]
  Function: Involved in the biosynthesis of the K2 capsular polysaccharide biosynthesis.
